Ortholog: protein SERAC1
KEGG ortholog K23504
Symbol: SERAC1

Diseases:
* 3-Methylglutaconic aciduria (H00754)

Functional classification:
* KEGG Orthology (KO) > Brite Hierarchies > Protein families: genetic information processing > Mitochondrial biogenesis
* Mitochondrial biogenesis > Mitochondrial quality control factors > Regulator of mitochondrial biogenesis > Other regulator of mitochondrial biogenesis

Genes in model organisms:
* Homo sapiens (human): SERAC1
* Mus musculus (house mouse): Serac1
* Drosophila melanogaster (fruit fly): CG10383, CG5455
* Arabidopsis thaliana (thale cress): AT4G34310
* Rattus norvegicus (rat): Serac1
* Danio rerio (zebrafish): serac1
* Oryza sativa japonica (Japanese rice): 4331865

References:
* Wortmann SB et al. Mutations in the phospholipid remodeling gene SERAC1 impair mitochondrial function and intracellular cholesterol trafficking and cause dystonia and deafness. Nat Genet 44:797-802 (2012) doi:10.1038/ng.2325
